Pathway: polypeptide chain elongation
Organism: Bordetella petrii (strain ATCC BAA-461 / DSM 12804 / CCUG 43448 / CIP 107267 / Se-1111R)

Class: Protein biosynthesis

Member: Elongation factor P, gene efp (Bpet3368), UniProt A9HX42
  Location: Cytoplasm
  Function: Involved in peptide bond synthesis. Stimulates efficient translation and peptide-bond synthesis on native or reconstituted 70S ribosomes in vitro. Probably functions indirectly by altering the affinity of the ribosome for aminoacyl-tRNA, thus increasing their reactivity as acceptors for peptidyl transferase.
  Evidence for the pathway: by sequence model
